A KEGG ortholog group

Functional classification:
  KEGG Orthology (KO) > Brite Hierarchies > Protein families: signaling and cellular processes > Cytoskeleton proteins
  Cytoskeleton proteins > Eukaryotic cytoskeleton proteins > Actin filaments / Microfilaments > Actin-binding proteins > Cross-linking proteins

The ortholog described above: utrophin
KEGG ortholog K27060
Symbol: UTRN

Genes in model organisms:
  Homo sapiens (human): UTRN
  Mus musculus (house mouse): Utrn
  Rattus norvegicus (rat): Utrn
  Danio rerio (zebrafish): utrn

References:
  Moores CA et al. Structure of the utrophin actin-binding domain bound to F-actin reveals binding by an induced fit mechanism. J Mol Biol 297:465-80 (2000) doi:10.1006/jmbi.2000.3583
